Pathway figure: Therapeutic strategies that have been used to target the TGFB signaling pathway to reduce scarring
Paper: Dynamics of Transforming Growth Factor Beta Signaling in Wound Healing and Scarring. Kenneth W. Finnson, et al. Adv Wound Care (New Rochelle). 2013 Jun;2(5):195-214. PMC3857355, Figure 8
Candidate Homo sapiens genes, from OCR of the figure and alias matching: 100187907, SMAD2, SMAD3, SMAD4

Caption: Therapeutic strategies that have been used to target the TGF-β signaling pathway to reduce scarring. (1) Neutralizing TGF-β antibodies and (2) ligand traps bind TGF-β and neutralize TGF-β activity by preventing its binding to the TGF-β signaling receptors (TβRII and TβRI). (3) Small molecules that inhibit ALK5 kinase activity, including CP-639180 (depicted), prevent ALK5-induced phosphorylation of Smad2 and Smad3 and downstream signaling events. (4) Recombinant TGF-β3 protein (avotermin) binds to TGF-β signaling receptors and elicits Smad2/3-dependent signaling. Unlike TGF-β1 and TGF-β2 isoforms that have pro-scarring effects, TGF-β3 has anti-scarring properties. The molecular mechanisms underlying the different responses of the TGF-β isoforms have not been elucidated. (5) Antisense oligonucleotides are single-stranded DNA or RNA sequences that are complementary to a specific mRNA sequence. They bind to their target mRNA sequence and silence gene expression by blocking protein translation or promoting degradation of the mRNA transcript. To see this illustration in color, the reader is referred to the web version of this article at www.liebertpub.com/wound
